FGFR1
Organism: Homo sapiens

Complexes listed under this subunit:
- FGFR1, FRS2 [PDB; PDB:1xr0]
- FGFR1, FGF9 [PDB; PDB:5w59]
- FGFR1, PLCG2 [PDB; PDB:8jqi]
- Klotho_FGFR1: FGFR1, KL [CellPhoneDB]
- FGFR1, TGFBR3 [ICELLNET; PMID 24216509]
- FGF2 x2, FGFR1 x2 [PDB; PDB:1cvs, PDB:1fq9]
- FGF1 x2, FGFR1 x2 [PDB; PDB:3ojv, PDB:1evt]
- FGFR1 x2, FGF23, KL [PDB; PDB:5w21, PDB:7ysh]
- FGFR1c-KLB complex: FGFR1, KLB [CORUM; PMID 17452648]
- FGFR1-KAL11 complex: FGFR1, ANOS1 [CORUM; PMID 19696444]
- FGF21-FGFR1c-KLB complex: FGFR1, KLB, FGF21 [CORUM; PMID 22248288, 17452648]
- FGFR1 x2 [PDB; PDB:6c1c, PDB:4uwc, PDB:9cd5, PDB:4rwk, PDB:2fgi, PDB:6p69, PDB:4nk9, PDB:3ky2]